A glycan

## Properties
  Mass: 1867.7 (Asn)
  Composition: (Gal)1 (GlcNAc)6 (Man)3 (Asn)1

The glycan described above: (Gal)1 (GlcNAc)6 (Man)3 (Asn)1
KEGG glycan G10824

## Cross-references
  CCSD
  GlyTouCan: G39029JR
  JCGGDB: JCGG-STR024576
